Ostium secundum atrial septal defect
Organism: Homo sapiens
Source: DisGeNet, disease

Members (9):
1. ACTC1, CITED2, GATA4, GATA6, MYH6, NKX2-5, PQBP1, TBX20, TLL1